OptFlux repository model AraGEM: Pyruvate metabolism
Organism: Arabidopsis thaliana
33 reactions and 57 genes.

1. malate oxidoreductase, putative (R00214_c), EC 1.1.1.38, 4.1.1.3
   (S)-Malate_c + NAD+ → Pyruvate_c + CO2_c + NADH  (cytosol)

2. phosphoenolpyruvate carboxylase, putative / PEP carboxylase, putative (PPC1) (R00345_c), EC 4.1.1.31
   Orthophosphate_c + Oxaloacetate_c ⇌ H2O_c + Phosphoenolpyruvate_c + CO2_c  (cytosol)
   Genes: PPC1 or PPC4 or PPC2 or PPC3

3. aldehyde dehydrogenase, mitochondrial (ALDH3) (R00710_c), EC 1.2.1.5
   Acetaldehyde + NAD+ + H2O_c ⇌ Acetate_c + NADH + H+_c  (cytosol)

4. malate dehydrogenase, cytosolic, putative (R00342_c), EC 1.1.1.37
   (S)-Malate_c + NAD+ ⇌ Oxaloacetate_c + NADH + H+_c  (cytosol)
   Genes: c-NAD-MDH1 or mMDH1 or PMDH1 or mMDH2 or MDH or PMDH2 or c-NAD-MDH2 or c-NAD-MDH3 or AT5G58330

5. L-lactate dehydrogenase, putative (R00703_c), EC 1.1.1.27
   (S)-Lactate + NAD+ ⇌ Pyruvate_c + NADH + H+_c  (cytosol)
   Genes: AT4G17260

6. pyruvate carboxylase (R00344_c), EC 6.4.1.1
   ATP_c + Pyruvate_c + HCO3- → ADP_c + Orthophosphate_c + Oxaloacetate_c  (cytosol)

7. pyruvate kinase, putative (R00200_c), EC 2.7.1.40
   ADP_c + Phosphoenolpyruvate_c → ATP_c + Pyruvate_c  (cytosol)
   Genes: PKp3 or AT3G04050 or AT3G25960 or AT3G49160 or AT3G52990 or AT3G55650 or AT3G55810 or AT4G26390 or AT5G08570 or PKP-BETA1 or AT5G56350 or AT5G63680

8. phosphoenolpyruvate carboxykinase [ATP], putative / PEP carboxykinase, putative / PEPCK, putative (R00341_c), EC 4.1.1.49
   ATP_c + Oxaloacetate_c → ADP_c + Phosphoenolpyruvate_c + CO2_c  (cytosol)
   Genes: PCK1 or PCK2

9. pyruvate kinase, putative (R02320_c), EC 2.7.1.40
   NDP + Phosphoenolpyruvate_c → Nucleoside triphosphate + Pyruvate_c  (cytosol)
   Genes: PKp3 or AT3G04050 or AT3G25960 or AT3G49160 or AT3G52990 or AT3G55650 or AT3G55810 or AT4G26390 or AT5G08570 or PKP-BETA1 or AT5G56350 or AT5G63680

10. acetyl-CoA carboxylase 1 (ACC1) (R00742_c), EC 6.4.1.2
   ATP_c + Acetyl-CoA + HCO3- → ADP_c + Orthophosphate_c + Malonyl-CoA  (cytosol)
   Genes: ACC1 or CAC3

11. 2-isopropylmalate synthase, putative (R01213_c), EC 2.3.3.13
   Acetyl-CoA + 3-Methyl-2-oxobutanoic acid + H2O_c → (2S)-2-Isopropylmalate + CoA_c  (cytosol)
   Genes: MAML-4 or IMS1 or MAM1 or IMS2

12. acetyl-CoA synthetase (acetate-CoA ligase), putative (R00236_c), EC 6.2.1.1
   Acetyl adenylate + CoA_c ⇌ AMP_c + Acetyl-CoA  (cytosol)
   Genes: ACS

13. acetyl-CoA C-acyltransferase, putative / 3-ketoacyl-CoA thiolase, putative (R00238_c), EC 2.3.1.16, 2.3.1.9
   2 Acetyl-CoA ⇌ CoA_c + Acetoacetyl-CoA  (cytosol)
   Genes: PKT4 or PKT3 or ACAT2 or KAT5

14. hydroxyacylglutathione hydrolase, mitochondrial / glyoxalase II (GLX2-1) (R01736_c), EC 3.1.2.6
   (R)-S-Lactoylglutathione + H2O_c → Glutathione + (R)-Lactate  (cytosol)

15. lactoylglutathione lyase, putative / glyoxalase I, putative (R02530_c), EC 4.4.1.5
   (R)-S-Lactoylglutathione ⇌ Glutathione + Methylglyoxal  (cytosol)

16. malate oxidoreductase, putative (R00216_p), EC 1.1.1.38, 1.1.1.39, 4.1.1.3
   (S)-Malate_p + NADP+ → Pyruvate_p + CO2_p + NADPH  (plastid)
   Genes: NAD-ME2

17. pyruvate phosphate dikinase family protein (R00206_p), EC 2.7.9.1
   ATP_p + Pyruvate_p + Orthophosphate_p → AMP + Phosphoenolpyruvate_p + Pyrophosphate_p  (plastid)
   Genes: PPDK

18. pyruvate kinase, putative (R00200_p), EC 2.7.1.40
   ADP_p + Phosphoenolpyruvate_p → ATP_p + Pyruvate_p  (plastid)
   Genes: PKp3 or AT3G04050 or AT3G25960 or AT3G49160 or AT3G52990 or AT3G55650 or AT3G55810 or AT4G26390 or AT5G08570 or PKP-BETA1 or AT5G56350 or AT5G63680

19. acetyl-CoA carboxylase 1 (ACC1) (R00742_p), EC 6.4.1.2
   ATP_p + Acetyl-CoA + HCO3- → ADP_p + Orthophosphate_p + Malonyl-CoA  (plastid)
   Genes: ACC1 or CAC3

20. pyruvate dehydrogenase E1 component alpha subunit, chloroplast (R00209_p), EC 1.8.1.4, 2.3.1.12
   Pyruvate_p + CoA + NAD+ → Acetyl-CoA + CO2_p + NADH  (plastid)
   Genes: EMB3003 or mtLPD1 or AT1G54220 or AT3G13930 or LPD1 or mtLPD2 or LTA3 or AT4G16155

21. acetyl-CoA C-acyltransferase, putative / 3-ketoacyl-CoA thiolase, putative (R00238_p), EC 2.3.1.9
   2 Acetyl-CoA ⇌ CoA + Acetoacetyl-CoA  (plastid)
   Genes: ACAT2

22. 2,3-biphosphoglycerate-independent phosphoglycerate mutase family protein / phosphoglyceromutase family protein (R00219_c), EC 4.1.1.-
   2-Hydroxyethylenedicarboxylate → Pyruvate_c + CO2_c  (cytosol)
   Genes: AT4G09520

23. acetyl-CoA C-acyltransferase, putative / 3-ketoacyl-CoA thiolase, putative (R00238_x), EC 2.3.1.9
   2 Acetyl-CoA ⇌ CoA_x + Acetoacetyl-CoA  (peroxisome)
   Genes: ACAT2

24. acetyl-CoA synthetase (acetate-CoA ligase), putative (R00316_m), EC 6.2.1.1
   ATP_m + Acetate_m ⇌ Pyrophosphate_m + Acetyl adenylate  (mitochondrion)
   Genes: ACS

25. acetyl-CoA synthetase (acetate-CoA ligase), putative (R00236_m), EC 6.2.1.1
   Acetyl adenylate + CoA_m ⇌ AMP_m + Acetyl-CoA  (mitochondrion)
   Genes: ACS

26. acetyl-CoA C-acyltransferase, putative / 3-ketoacyl-CoA thiolase, putative (R00238_m), EC 2.3.1.9
   2 Acetyl-CoA ⇌ CoA_m + Acetoacetyl-CoA  (mitochondrion)
   Genes: ACAT2

27. pyruvate dehydrogenase E1 component alpha subunit, mitochondrial, putative (R00209_m), EC 1.2.4.1, 1.8.1.4, 2.3.1.12
   Pyruvate_m + CoA_m + NAD+ → Acetyl-CoA + CO2_m + NADH  (mitochondrion)
   Genes: PDH-E1 ALPHA or IAR4 or PDH-E1 BETA or EMB3003 or mtLPD1 or AT1G54220 or E1 ALPHA or AT2G34590 or AT3G13930 or LPD1 or mtLPD2 or LTA3 or AT4G16155 or MAB1

28. malate dehydrogenase [NAD], mitochondrial (R00342_m), EC 1.1.1.37
   (S)-Malate_m + NAD+ ⇌ Oxaloacetate_m + NADH + H+_m  (mitochondrion)
   Genes: c-NAD-MDH1 or mMDH1 or PMDH1 or mMDH2 or MDH or PMDH2 or c-NAD-MDH2 or c-NAD-MDH3 or AT5G58330

29. malate dehydrogenase [NADP], chloroplast, putative (R00343_m), EC 1.1.1.82
   (S)-Malate_m + NADP+ ⇌ Oxaloacetate_m + NADPH + H+_m  (mitochondrion) Closed in the default model.

30. malate dehydrogenase [NAD], chloroplast (MDH) (R00342_p), EC 1.1.1.37
   (S)-Malate_p + NAD+ ⇌ Oxaloacetate_p + NADH + H+_p  (plastid)
   Genes: c-NAD-MDH1 or mMDH1 or PMDH1 or mMDH2 or MDH or PMDH2 or c-NAD-MDH2 or c-NAD-MDH3 or AT5G58330

31. malate dehydrogenase [NADP], chloroplast, putative (R00343_p), EC 1.1.1.82
   (S)-Malate_p + NADP+ ⇌ Oxaloacetate_p + NADPH + H+_p  (plastid)

32. malate synthase, putative (R00472_x), EC 2.3.3.9
   Acetyl-CoA + H2O_x + Glyoxylate → (S)-Malate_x + CoA_x  (peroxisome)
   Genes: MLS

33. malate dehydrogenase, glyoxysomal, putative (R00342_x), EC 1.1.1.37
   (S)-Malate_x + NAD+_x ⇌ Oxaloacetate_x + NADH_x + H+_x  (peroxisome)
   Genes: c-NAD-MDH1 or mMDH1 or PMDH1 or mMDH2 or MDH or PMDH2 or c-NAD-MDH2 or c-NAD-MDH3 or AT5G58330

Genes: PKp3, AT3G04050, AT3G25960, AT3G49160, AT3G52990, AT3G55650, AT3G55810, AT4G26390, AT5G08570, PKP-BETA1, AT5G56350, AT5G63680, PPDK, EMB3003, mtLPD1, AT1G54220, AT3G13930, LPD1, mtLPD2, LTA3, AT4G16155, PDH-E1 ALPHA, IAR4, PDH-E1 BETA, E1 ALPHA, AT2G34590, MAB1, NAD-ME2, AT4G09520, ACS, PKT4, PKT3, ACAT2, KAT5, PCK1, PCK2, c-NAD-MDH1, mMDH1, PMDH1, mMDH2, MDH, PMDH2, c-NAD-MDH2, c-NAD-MDH3, AT5G58330, PPC1, PPC4, PPC2, PPC3, MLS, AT4G17260, ACC1, CAC3, MAML-4, IMS1, MAM1, IMS2